DRD4
Type: protein
Organism: Homo sapiens
Identifier: P21917
Protein name: Dopamine receptor D4

Targets:
- DRD4 up-regulates the activity of GNAI1 by binding. PMID 31160049
- DRD4 up-regulates the activity of GNAI3 by binding. PMID 31160049
- DRD4 up-regulates the activity of GNAO1 by binding. PMID 31160049, PMID 37742189
- DRD4 up-regulates the activity of GNAZ by binding. PMID 31160049
- DRD4 up-regulates the activity of GNB5 by binding. PMID 21303898